Organism: Homo sapiens
Type: enzyme
EC: 3.1.2.14
Location: Cytoplasmic
General function: Involved in biosynthetic process
Specific function: In fatty acid biosynthesis chain termination and release of the free fatty acid product is achieved by hydrolysis of the thio ester by a thioesterase I, a component of the fatty acid synthetase complex. The chain length of the released fatty acid is usually C16. However, in the mammary glands of non-ruminant mammals, and in the uropygial gland of certain waterfowl there exists a second thioesterase which releases medium-chain length fatty acids (C8 to C2) (By similarity).
Domains: Thioesterase (PF00975)

## Reactions
Oleoyl-[acyl-carrier-protein] + Water = [acyl-carrier-protein] + Oleic acid (experimental data)
Hexadecanoyl-[acp] + Water = Acyl-carrier protein + Palmitic acid (experimental data; R01706)
Oleoyl-[acyl-carrier protein] + Water = Acyl-carrier protein + Oleic acid (experimental data; R02814)
Dodecanoyl-[acyl-carrier protein] + Water = Acyl-carrier protein + Dodecanoic acid (experimental data; R04014)
Tetradecanoyl-[acp] + Water = Acyl-carrier protein + Myristic acid (experimental data; R08159)
Octadecanoyl-[acyl-carrier protein] + Water = Acyl-carrier protein + Stearic acid (experimental data; R08163)

## Pathways
fatty acid biosynthesis (map00061)

## Associated metabolites
Oleic acid; Palmitic acid; Dodecanoic acid; Myristic acid; Stearic acid; Water; Palmitoleic acid

## Gene Ontology
Biological process: fatty acid biosynthetic process
Function: hydrolase activity; catalytic activity; hydrolase activity, acting on ester bonds
Molecular function: palmitoyl-[acyl-carrier-protein] hydrolase activity; oleoyl-[acyl-carrier-protein] hydrolase activity; myristoyl-[acyl-carrier-protein] hydrolase activity
Process: biosynthetic process; metabolic process

## References
PMID 14702039, PMID 15489334, PMID 15164054

Protein: S-acyl fatty acid synthase thioesterase, medium chain (gene OLAH, UniProt Q9NV23, HMDBP11588, locus 10p13); also called Oleoyl-ACP hydrolase, Thioesterase II, Thioesterase domain-containing protein 1, Augmented in rheumatoid arthritis 1, AURA1